C4a-C5a:*-C1a:C8y+O4a-C8y+O5a
KEGG reaction class RC02008 (atom-type changes at the reaction centre, the different atoms and the matched atoms)

Substrate-product pairs:
- 4-Chloroacetophenone / 4-Chlorobenzaldehyde

Reactions:
- 4-Chloroacetophenone <=> 4-Chlorobenzaldehyde + CO2 (R05344)
